MNXR184184: mannan 1,2-(1,3)-alpha-mannosidase

Reaction: 3 D-mannose (MNXM1364107) + Unbranched-1-6-Mannan (MNXM744305) = Branched-alpha-1-6-mannans (MNXM744334) + 3 H2O (WATER)
Mass and charge balanced.
EC numbers: 3.2.1.77 (mannan 1,2-(1,3)-alpha-mannosidase)

The same reaction in each source database:
- ModelSEED rxn41678: 3 H2O + Branched-alpha-1-6-mannans = 3 D-Mannose + Unbranched-1-6-Mannan
